Th17 cell migration and inflammation induction
Key event 1708, AOP-Wiki

Level of organisation: Cellular
Cell type: dendritic cell
Organ: immune system
Upstream events: Increase, IL-23 from matured dendritic cells
Downstream events: Psoriatic skin disease

Part of:
- Stimulation of TLR7/8 in dendric cells leading to Psoriatic skin disease (AOP 313, as key event)
- Dysregulated prolonged Toll Like Receptor 9 (TLR9) activation leading to Multi Organ Failure involving Acute Respiratory Distress Syndrome (ARDS) (AOP 377, as key event)

How it works:
Psoriasis is known to play a major role in the etiology of T cell dysfunction, especially in over activation of the Th17 pathway, which Th17 cells were associated with Th1 and Th2 (Lisa C. et al. 2007) Th17 cell was identified as a cell population that produces different IL17. Abnormal activation of Toll-like receptors (TLR7, 8 and 9) is also involved in the initiation and maintenance of psoriasis. IMO-3100 (an antagonist of TLR7 and 9) and IMO-8400 (an antagonist of TLR7, 8 and 9) has been shown to reduce psoriasis-like skin lesions induced by intradermal administration of IL-23 on the back of mice (Mayte S-F et al. 2013). Immune cell infiltration in psoriasis lesions is composed of CD3 + Th1cell, Th17 cells and CD11c + dendritic cells (DC) (Chamian F et al 2005).
Cytokines such as TNF-α, IFN-γ, IL-17, IL-22, IL-23, IL-12, and IL-1β produced from these cells cause an inflammatory cascade. In particular, the IL-23 / Th17 axis plays an important role, and IL-23h is produce in DC, promotes the differentiation of naive CD4 + T cell progenitor cells into the Th17 phenotype, and stimulates the survival and expansion of the Th17 population (Harrington LE et al. 2005) (Veldhoen M et al. 2006). IL-17 produced from Th17 cells regulates the expression of defensin, S100 family protein and LL-37. These are innate immune responses in the skin and show higher expression of IL-23 in keratinocytes and dermal tissues of psoriatic lesions than in non-lesions (Liang SC et al. 2006).
Overproduction of Th1 and TH17 cytokines is a major cause of psoriasis, and glucocorticoid (GC) regulates epidermal differentiation and acts as a potent anti-inflammatory compound to suppress the pathology of psoriasis. Synthetic glucocorticoids are uses to suppress inflammatory disease including psoriasis, and induce the glucocorticoid-induced leucine zipper (GILZ), a protein that inhibits major immune cell signaling pathways. CILZ is deficient in lesioned skin of psoriasis patients and shows a negative correlation with the expression of pro-inflammatory cytokines IL-1, IL-23, IL-22, and STAT3. Lisa et al. was identified a T cell-specific role of CILZ that limits Th17 cell formation in vitro in response to the Th17-promoting cytokines IL-1β and IL-23 (Lisa M et al.2019). CILZ has the clinical significance of psoriasis as well as the non-redundant function of controlling pathogenic Th17 responses (Lisa M et al.2019).
One of the causes of psoriasis is an increase in pathogenic Th17 cells in people with a genetic predisposition stimulated by the production of Th17 polarized cytokines by bone marrow cells. The antibacterial peptide LL37, which forms a complex with nucleic acids released from cells, is an autoantigen that promotes the activation of cutaneous plasmacytoid dendritic cells and myeloid DCs, and Th17 cells are effector cytokines such as IL-17A. It activates keratinocytes directly through release. Activated keratinocytes proliferate abnormally and release inflammatory mediators and chemokines to amplify the inflammatory response (Boehncke WH et al.2015).

How it is measured or detected:
IL17 + cell count measurement
Flow cytometric analysis of psoriasis skin biopsy showed increased IL-17 + and IL-22 + CD4 + T cells,
Measurement of IL17 protein levels (in skin and serum)
Increased frequency of IL-17 +, CCR6 +, and CCR4 + T cells. IL-22-producing cells (Th-22 cells) that do not produce IL-17 or IFNγ also increased (Benham et al. 2013).

Taxonomic applicability:
Ras homolog gene family H (RhoH) is a membrane-bound adapter protein involved in proximal T cell receptor signaling, and spontaneously develops chronic dermatitis that closely resembles human psoriasis in RhoH gene-deficient mice. Ubiquitin protein ligase E3 component N recognition 5 (Ubr5) and nuclear receptor subfamily 2 group F member 6 (Nr2f6) expression levels are decreased at the lesion site, and protein levels and DNA binding activity of retinoic acid-related orphan receptors are increased is doing. As a result, T cells differentiated into Th17 cells due to increased production of IL-17 and IL-22. These results indicate that RhoH suppresses the differentiation of naive T cells into effector Th17 cells. RhoH is a gene expressed in blood cells, and when RhoH expression decreases in T cells, Th17 cells increase, IL-22 is produced in large quantities, and the epidermis thickens, leading to the formation of psoriasis pathology. Humans with low RhoH expression may become more severe if they suffer from psoriasis.（Journal of Allergy and Clinical Immunology）
The effect of the unique gut flora in psoriasis on the development and reactivity of inflammatory cells on the IL-23 / Th17 axis was analyzed in imiquimod-induced psoriasis model mice. Th17, γδ TCR-bearing lymphocytes in the spleen were measured from sterile (GF) mice, broad-spectrum antibiotic mixture-administered (ATB) mice, and conventional (CV) mice. GF mice and ATB-treated mice had fewer Th17 cells and γδTCR + cells than CV mice. This is thought to be due to the symbiotic bacteria that lack microbiota or changes due to ATB treatment reduce pro-inflammatory T cell response and regulate T cell development. In other words, it is proof that the interaction between the microorganisms of Clostridiales and Elysiperotricales and the host affects the reactivity of Th17 cells and is involved in the etiology of imiquimod-induced skin inflammation. The positive effect of antibiotic regulation of the gut flora on skin severity suggests the involvement of the gut and skin axes and is part of the management of psoriasis patients. (Zizana Z et al. 2016) * Wide-area antibiotic mixture (ATB): A mixture of metronidazole, colistin, streptomycin, and vancomycin.

References:
・Lisa C. Zaba, Irma Cardinale, Patricia Gilleaudeau, Mary Sullivan-Whalen, Mayte Suárez-Fariñas, Judilyn Fuentes-Duculan, Inna Novitskaya, Artemis Khatcherian, Mark J. Bluth, Michelle A. Lowes, James G. Krueger. Amelioration of epidermal hyperplasia by TNF inhibition is associated with reduced Th17 responses. J. Exp. Med. 2007, 204, 3183-3194.
・Mayte Suarez-Farinas, Robert Arbert, Weiwen Jiang, Francesca S. Ortenzio, Tim Sullivan, James G, Krueger.Suppression of Molecular Inflammatory Pathways by Toll-Like Receptor7,8 and 9 Antagonists in a Model of IL-23-Induced Skin Inflammmation. PLOS ONE, December 2013/Vol 8/Issue 12/e84634
・Chamian F, Lowes MA, Lin SL, Lee E, Kikuchi T et al. (2005)Alefacept reduces infiltrating T cells, activated dendritic cells, and inflammatory genes in psoriasis vulgaris. Proc Natl Acad Sci U S A 102: 2075-2080.
・Harrington LE, Hatton RD, Mangan PR, Turner H, Murphy TL et al. (2005) Interleukin 17-producing CD4+ effector T cells develop via a lineage distinct from the T helper type 1 and 2 lineages. Nat Immunol 6:1123-1132.
・Veldhoen M, Hocking RJ, Atkins CJ, Locksley RM, Stockinger B(2006) novo differentiation of IL-17-producing T cells. Immunity 24:179-189.
・Liang SC, Tan XY, Luxenberg DP, Karim R, Dunussi-Joannopoulos K et al. (2006) Interleukin (IL)-22 and IL-17 are coexpressed by Th17 cells and cooperatively enhance expression of antimicrobial peptides. J Exp Med 203:2271-2279.
・Lisa M. Paloma Perez. Glucocorticoids and Glucocorticoid-Induced-Leucine-Zipper (GILZ) in Psoriasis:Published online 2019 Sep 13.
・Boehncke WH, Schon MP. Psoriasis. Lancet (2015)386(9997);983-94.10.1016/S0140-6736(14)61909-7
・Helen Benham, Jane C Goodall, Mihir D Wechalekar, and Dliver Fitzgerald. Th17 and Th22 cells in psoriatic arthritis and psoriasis. Arthritis research & therapy September 2013.
・Journal of Allergy and Clinical Immunology
・Zuzana Zakostelska, Jana Malkova, Kiara Klimesova, Pavel Rossmann, Michaela Hornova, Iva Novosadova, Zuzana Stehlikova, Martin Kostovcik, Tomas Hudcovic, Ranata Stepankova, Katerina Juzlova, Jana Hercogova, Helena Tlaskalova-Hogenova, Miloslav Kverka. Intestinal MicrobiotaPromotes Psoriasis-Like Skin Inflammation by Enhancing Th17 Response. PLOS ONE. 2016;Jul 19.